Organism: Bacillus subtilis 168
Source: SubtiWiki functional category

Genes and their functions:
- csbB (BSU_08600): lipoteichoic acid glycosylation , survival of stress conditions
   product: lipoteichoic acid glycosyltransferase
   localization: cell membrane (according to Swiss-Prot)
- dgkA (BSU_25310): cell wall biosynthesis
   product: undecaprenol kinase
   EC: 2.7.1.107
   reaction: ATP + di-trans,octa-cis-undecaprenol => ADP + di-trans,octa-cis-undecaprenyl phosphate + H+ (according to UniProt)
   localization: cell membrane at the septum [PMID 15743965]
- dgkB (BSU_06720): biosynthesis of lipoteichoic acid
   product: diacylglycerol kinase
   EC: 2.7.1.107
   reaction: 1,2-diacyl-sn-glycerol + ATP => 1,2-diacyl-sn-glycero-3-phosphate + ADP + H+ (according to UniProt)
- ltaS (BSU_07710): biosynthesis of lipoteichoic acid
   product: major lipoteichoic acid synthase
   EC: 2.7.8.-
   cofactors: Mn(2+) [PMID 37794032]
   modification: phosphorylated on Thr-297 [PMID 19229300]; can be phosphorylated by prkC in vitro [PMID 30478337]
   localization: cell membrane, at the septum of the cell [PMID 15743965]; extracellular (signal peptide) [PMID 18957862]
- yfhO (BSU_08610): lipoteichoic acid glycosylation
   product: glycosyltransferase
   reaction: moves GlcNAc sugar moieties from a C55-P intermediate onto the lipoteichoic acid backbone on the outside of the cell [PMID 29343515]
   localization: cell membrane, with large extracellular loop [PMID 29343515]
- yfnI (BSU_07260): biosynthesis of lipoteichoic acid
   product: minor lipoteichoic acid synthetase
   modification: phosphorylation on (Thr-311 OR Ser-312) [PMID 17218307]; can be phosphorylated by prkC on Thr-297 in vitro [PMID 30478337]
   localization: extracellular (signal peptide) [PMID 18957862]
- yqgS (BSU_24840): biosynthesis of lipoteichoic acid
   product: minor lipoteichoic acid synthase
   modification: can be phosphorylated by prkC in vitro [PMID 30478337]
   localization: localizes to the division septum [PMID 19229300]
- yvgJ (BSU_33360): biosynthesis of lipoteichoic acid
   product: lipoteichoic acid synthesis primase
   modification: can be phosphorylated by prkC in vitro [PMID 30478337]
   localization: cell membrane (according to UniProt)

The category is: Biosynthesis of lipoteichoic acid

Parent categories: Cellular processes > Cell envelope and cell division > Cell wall synthesis
